Operon: mdlAB
Species: Escherichia coli K-12 MG1655
Database: RegulonDB 14.5
Location: 468871-472417, forward strand
Promoter sequences: the transcription start is the capital letter

Genes in order:
1. mdlA (b0448): ABC transporter family protein MdlA
2. mdlB (b0449): ABC transporter family protein MdlB

Transcription units:
- mdlA, mdlB. Weak evidence.
